Organism: Drosophila melanogaster
Source: DroID transcription factor to gene interactions

Targets from REDfly-18-JAN-11 (2):
- hry (hairy)
- oc (ocelliless)

Transcription factor: ci (cubitus interruptus)
